Atp2c2 (MGI:MGI:1916297)
Organism: Mus musculus
Type: Gene Ontology causal activity model

Annotated activities:
- Atp2c2 acts causally upstream of or within mammary gland epithelium development [mutant phenotype: PMID 23840669]
- Atp2c2 acts causally upstream of or within protein localization to plasma membrane [mutant phenotype: PMID 23840669]
- Atp2c2 acts causally upstream of or within positive regulation of calcium ion import [mutant phenotype: PMID 23840669]
- Atp2c2 has protein binding; input Orai1; occurs in mammary gland [physical interaction: PMID 23840669]
Other statements:
- Atp2c2 (located in cytoplasmic side of plasma membrane) [direct assay: PMID 23840669]
- Atp2c2 (located in cytoplasmic vesicle) [direct assay: PMID 23840669]
- Atp2c2 (located in perinuclear region of cytoplasm) [direct assay: PMID 23840669]